Equation: L-methionyl-tRNA(fMet) + (6R)-10-formyltetrahydrofolate = N-formyl-L-methionyl-tRNA(fMet) + (6S)-5,6,7,8-tetrahydrofolate + H(+)
Left side:
- L-methionyl-tRNA(fMet): GENERIC:9953; reactive part 3'-(L-methionyl)adenylyl group (CHEBI:78530)
- (6R)-10-formyltetrahydrofolate [(6R)-10-formyltetrahydrofolate(2−)]: CHEBI:195366; formula C20H21N7O7, charge -2; SMILES Nc1nc2c(c(=O)[nH]1)N[C@@H](CN(C=O)c1ccc(C(=O)N[C@@H](CCC(=O)[O-])C(=O)[O-])cc1)CN2
Right side:
- N-formyl-L-methionyl-tRNA(fMet): GENERIC:9952; reactive part O-adenylyl-(N-formyl-L-methionine) group (CHEBI:78844)
- (6S)-5,6,7,8-tetrahydrofolate [(6S)-5,6,7,8-tetrahydrofolate(2−)]: CHEBI:57453; formula C19H21N7O6, charge -2; SMILES Nc1nc2c(c(=O)[nH]1)N[C@@H](CNc1ccc(C(=O)N[C@@H](CCC(=O)[O-])C(=O)[O-])cc1)CN2
- H(+) [hydron]: CHEBI:15378; formula H, charge 1; SMILES [H+]
Reaction SMILES (left to right): *P(=O)([O-])OC[C@H]1O[C@@H](N2C=NC3=C2N=CN=C3N)[C@H](O)[C@@H]1OC(=O)[C@@H]([NH3+])CCSC.[H]C(=O)N(C[C@H]1CNC2=C(N1)C(=O)NC(N)=N2)C1=CC=C(C(=O)N[C@@H](CCC(=O)[O-])C(=O)[O-])C=C1>>*P(=O)([O-])OC[C@H]1O[C@@H](N2C=NC3=C2N=CN=C3N)[C@H](O)[C@@H]1OC(=O)[C@H](CCSC)NC([H])=O.NC1=NC2=C(N[C@@H](CNC3=CC=C(C(=O)N[C@@H](CCC(=O)[O-])C(=O)[O-])C=C3)CN2)C(=O)N1.[H+]
Status: approved, chemically balanced.

- Listeria welshimeri serovar 6b (strain ATCC 35897 / DSM 20650 / CCUG 15529 / CIP 8149 / NCTC 11857 / SLCC 5334 / V8): fmt (A0AJS8; by sequence model)
- Lysinibacillus sphaericus (strain C3-41): fmt (B1HQE4; by sequence model)
- Macrococcoides caseolyticum (strain JCSC5402) (Macrococcus caseolyticus): fmt (B9EB94; by sequence model)
- Magnetococcus marinus (strain ATCC BAA-1437 / JCM 17883 / MC-1): fmt (A0L3X7; by sequence model)
- Malacoplasma penetrans (strain HF-2) (Mycoplasma penetrans): fmt (Q8EX00; by sequence model)
- Mannheimia succiniciproducens (strain KCTC 0769BP / MBEL55E): fmt (Q65QF1; by sequence model)
- Marinobacter nauticus (strain ATCC 700491 / DSM 11845 / VT8) (Marinobacter aquaeolei): fmt (A1TWN0; by sequence model)
- Mesoplasma florum (strain ATCC 33453 / NBRC 100688 / NCTC 11704 / L1) (Acholeplasma florum): fmt (Q6F155; by sequence model)
- Mesorhizobium japonicum (strain LMG 29417 / CECT 9101 / MAFF 303099) (Mesorhizobium loti (strain MAFF 303099)): fmt (Q98D53; by sequence model)
- Methylacidiphilum infernorum (isolate V4) (Methylokorus infernorum (strain V4)): fmt (B3DXI7; by sequence model)
- Methylibium petroleiphilum (strain ATCC BAA-1232 / LMG 22953 / PM1): fmt (A2SCF7; by sequence model)
- Methylobacillus flagellatus (strain ATCC 51484 / DSM 6875 / VKM B-1610 / KT): fmt (Q1H4Y0; by sequence model)
- Methylobacterium nodulans (strain LMG 21967 / CNCM I-2342 / ORS 2060): fmt (B8IFQ3; by sequence model)
- Methylobacterium sp. (strain 4-46): fmt (B0UP41; by sequence model)
- Methylococcus capsulatus (strain ATCC 33009 / NCIMB 11132 / Bath): fmt (Q603G2; by sequence model)
- Microcystis aeruginosa (strain NIES-843 / IAM M-2473): fmt (B0JY70; by sequence model)
- Moorella thermoacetica (strain ATCC 39073 / JCM 9320): fmt (Q2RK24; by sequence model)
- Mus musculus (Mouse): Mtfmt (Q9D799; physiological direction left-to-right; by similarity)
- Mycobacterium avium (strain 104): fmt (A0QI16; by sequence model)
- Mycobacterium bovis (strain ATCC BAA-935 / AF2122/97): fmt (P64135; by sequence model)
- Mycobacterium bovis (strain BCG / Pasteur 1173P2): fmt (A1KIJ5; by sequence model)
- Mycobacterium bovis (strain BCG / Tokyo 172 / ATCC 35737 / TMC 1019): fmt (C1AN51; by sequence model)
- Mycobacterium leprae (strain Br4923): fmt (B8ZUM6; by sequence model)
- Mycobacterium leprae (strain TN): fmt (Q9CCQ0; by sequence model)
- Mycobacterium marinum (strain ATCC BAA-535 / M): fmt (B2HP60; by sequence model)
- Mycobacterium sp. (strain JLS): fmt (A3PZ81; by sequence model)
- Mycobacterium sp. (strain KMS): fmt (A1UFM0; by sequence model)
- Mycobacterium sp. (strain MCS): fmt (Q1B9E3; by sequence model)
- Mycobacterium tuberculosis (strain ATCC 25177 / H37Ra): fmt (A5U2A8; by sequence model)
- Mycobacterium tuberculosis (strain ATCC 25618 / H37Rv): fmt (P9WND3; by sequence model)
- Mycobacterium tuberculosis (strain CDC 1551 / Oshkosh): fmt (P9WND2; by sequence model)
- Mycobacterium ulcerans (strain Agy99): fmt (A0PPK9; by sequence model)
- Mycobacteroides abscessus (strain ATCC 19977 / DSM 44196 / CCUG 20993 / CIP 104536 / JCM 13569 / NCTC 13031 / TMC 1543 / L948) (Mycobacterium abscessus): fmt (B1MCB9; by sequence model)
- Mycolicibacterium gilvum (strain PYR-GCK) (Mycobacterium gilvum (strain PYR-GCK)): fmt (A4TC02; by sequence model)
- Mycolicibacterium paratuberculosis (strain ATCC BAA-968 / K-10) (Mycobacterium paratuberculosis): fmt (Q741F8; by sequence model)
- Mycolicibacterium smegmatis (strain ATCC 700084 / mc(2)155) (Mycobacterium smegmatis): fmt (A0QWU2; by sequence model)
- Mycolicibacterium vanbaalenii (strain DSM 7251 / JCM 13017 / BCRC 16820 / KCTC 9966 / NRRL B-24157 / PYR-1) (Mycobacterium vanbaalenii): fmt (A1T8J4; by sequence model)
- Mycoplasma capricolum subsp. capricolum (strain California kid / ATCC 27343 / NCTC 10154): fmt (Q2SRX1; by sequence model)
- Mycoplasma mycoides subsp. mycoides SC (strain CCUG 32753 / NCTC 10114 / PG1): fmt (Q6MTF8; by sequence model)
- Mycoplasmoides genitalium (strain ATCC 33530 / DSM 19775 / NCTC 10195 / G37) (Mycoplasma genitalium): fmt (P47605; by similarity)
- Mycoplasmoides pneumoniae (strain ATCC 29342 / M129 / Subtype 1) (Mycoplasma pneumoniae): fmt (P75235; by similarity)
- Mycoplasmopsis pulmonis (strain UAB CTIP) (Mycoplasma pulmonis): fmt (Q98RG4; by sequence model)
- Myxococcus xanthus (strain DK1622): fmt (Q1DCG7; by sequence model)
- Natranaerobius thermophilus (strain ATCC BAA-1301 / DSM 18059 / JW/NM-WN-LF): fmt (B2A2K2; by sequence model)
- Neisseria gonorrhoeae (strain ATCC 700825 / FA 1090): fmt (Q5F5P7; by sequence model)
- Neisseria gonorrhoeae (strain NCCP11945): fmt (B4RPX5; by sequence model)
- Neisseria meningitidis serogroup A / serotype 4A (strain DSM 15465 / Z2491): fmt (Q9JWY9; by sequence model)
- Neisseria meningitidis serogroup B (strain ATCC BAA-335 / MC58): fmt (Q9K1K6; by sequence model)
- Neisseria meningitidis serogroup C (strain 053442): fmt (A9M463; by sequence model)
- Neisseria meningitidis serogroup C / serotype 2a (strain ATCC 700532 / DSM 15464 / FAM18): fmt (A1KRE6; by sequence model)
- Nitratidesulfovibrio vulgaris (strain ATCC 29579 / DSM 644 / CCUG 34227 / NCIMB 8303 / VKM B-1760 / Hildenborough) (Desulfovibrio vulgaris): fmt (Q725Q9; by sequence model)
- Nitratidesulfovibrio vulgaris (strain DP4) (Desulfovibrio vulgaris): fmt (A1V9B4; by sequence model)
- Nitratiruptor sp. (strain SB155-2): fmt (A6Q4C9; by sequence model)
- Nitrobacter hamburgensis (strain DSM 10229 / NCIMB 13809 / X14): fmt (Q1QH77; by sequence model)
- Nitrobacter winogradskyi (strain ATCC 25391 / DSM 10237 / CIP 104748 / NCIMB 11846 / Nb-255): fmt (Q3SN28; by sequence model)
- Nitrosococcus oceani (strain ATCC 19707 / BCRC 17464 / JCM 30415 / NCIMB 11848 / C-107): fmt (Q3J6T9; by sequence model)
- Nitrosomonas europaea (strain ATCC 19718 / CIP 103999 / KCTC 2705 / NBRC 14298): fmt (Q820J7; by sequence model)
- Nitrosomonas eutropha (strain DSM 101675 / C91 / Nm57): fmt (Q0AJ02; by sequence model)
- Nitrosospira multiformis (strain ATCC 25196 / NCIMB 11849 / C 71): fmt (Q2YC20; by sequence model)
- Nocardia farcinica (strain IFM 10152): fmt (Q5YTN5; by sequence model)
- Nocardioides sp. (strain ATCC BAA-499 / JS614): fmt (A1SJG2; by sequence model)
- Nostoc sp. (strain PCC 7120 / SAG 25.82 / UTEX 2576): fmt (Q8YRI6; by sequence model)
- Novosphingobium aromaticivorans (strain ATCC 700278 / DSM 12444 / CCUG 56034 / CIP 105152 / NBRC 16084 / F199): fmt (Q2G493; by sequence model)
- Oceanobacillus iheyensis (strain DSM 14371 / CIP 107618 / JCM 11309 / KCTC 3954 / HTE831): fmt (Q8ER25; by sequence model)
- Orientia tsutsugamushi (strain Boryong) (Rickettsia tsutsugamushi): fmt (A5CF64; by sequence model)
- Paenarthrobacter aurescens (strain TC1): fmt (A1R5R2; by sequence model)
- Parabacteroides distasonis (strain ATCC 8503 / DSM 20701 / CIP 104284 / JCM 5825 / NCTC 11152): fmt (A6LCS5; by sequence model)
- Paraburkholderia phymatum (strain DSM 17167 / CIP 108236 / LMG 21445 / STM815) (Burkholderia phymatum): fmt (B2JJU4; by sequence model)
- Paraburkholderia phytofirmans (strain DSM 17436 / LMG 22146 / PsJN) (Burkholderia phytofirmans): fmt (B2T1K6; by sequence model)
- Paraburkholderia xenovorans (strain LB400): fmt (Q147A4; by sequence model)
- Paracidovorax citrulli (strain AAC00-1) (Acidovorax citrulli): fmt (A1TW87; by sequence model)
- Paracoccus denitrificans (strain Pd 1222): fmt (A1AZR0; by sequence model)
- Parafrankia sp. (strain EAN1pec): fmt (A8LE22; by sequence model)
- Paramagnetospirillum magneticum (strain ATCC 700264 / AMB-1) (Magnetospirillum magneticum): fmt (Q2WAS9; by sequence model)
- Parasynechococcus marenigrum (strain WH8102): fmt (Q7U6Z1; by sequence model)
- Parvibaculum lavamentivorans (strain DS-1 / DSM 13023 / NCIMB 13966): fmt (A7HPQ2; by sequence model)
- Pasteurella multocida (strain Pm70): fmt (P57949; by sequence model)
- Pectobacterium atrosepticum (strain SCRI 1043 / ATCC BAA-672) (Erwinia carotovora subsp. atroseptica): fmt (Q6D001; by sequence model)
- Pectobacterium carotovorum subsp. carotovorum (strain PC1): fmt (C6DFR6; by sequence model)
- Pediococcus pentosaceus (strain ATCC 25745 / CCUG 21536 / LMG 10740 / 183-1w): fmt (Q03FY3; by sequence model)
- Pelagibacter ubique (strain HTCC1062): fmt (Q4FNG0; by sequence model)
- Pelobacter propionicus (strain DSM 2379 / NBRC 103807 / OttBd1): fmt (A1ALC4; by sequence model)
- Pelotomaculum thermopropionicum (strain DSM 13744 / JCM 10971 / SI): fmt (A5D1B9; by sequence model)
- Persephonella marina (strain DSM 14350 / EX-H1): fmt (C0QUK8; by sequence model)
- Phenylobacterium zucineum (strain HLK1): fmt (B4RDU2; by sequence model)
- Phocaeicola vulgatus (strain ATCC 8482 / DSM 1447 / JCM 5826 / CCUG 4940 / NBRC 14291 / NCTC 11154) (Bacteroides vulgatus): fmt (A6KWC4; by sequence model)
- Photobacterium profundum (strain SS9): fmt (Q6LLJ2; by sequence model)
- Photorhabdus laumondii subsp. laumondii (strain DSM 15139 / CIP 105565 / TT01) (Photorhabdus luminescens subsp. laumondii): fmt (Q7MYI1; by sequence model)
- Picosynechococcus sp. (strain ATCC 27264 / PCC 7002 / PR-6) (Agmenellum quadruplicatum): fmt (B1XP50; by sequence model)
- Polaromonas naphthalenivorans (strain CJ2): fmt (A1VU45; by sequence model)
- Polynucleobacter asymbioticus (strain DSM 18221 / CIP 109841 / QLW-P1DMWA-1) (Polynucleobacter necessarius subsp. asymbioticus): fmt (A4T0M5; by sequence model)
- Polynucleobacter necessarius subsp. necessarius (strain STIR1): fmt (B1XSN1; by sequence model)
- Porphyromonas gingivalis (strain ATCC 33277 / DSM 20709 / CIP 103683 / JCM 12257 / NCTC 11834 / 2561): fmt (B2RM92; by sequence model)
- Porphyromonas gingivalis (strain ATCC BAA-308 / W83): fmt (Q7MTE3; by sequence model)
- Prochlorococcus marinus (strain AS9601): fmt (A2BRA1; by sequence model)
- Prochlorococcus marinus (strain MIT 9211): fmt (A9BAJ3; by sequence model)
- Prochlorococcus marinus (strain MIT 9215): fmt (A8G4Z4; by sequence model)
- Prochlorococcus marinus (strain MIT 9303): fmt (A2C9M6; by sequence model)
- Prochlorococcus marinus (strain MIT 9312): fmt (Q31AS6; by sequence model)
- Prochlorococcus marinus (strain MIT 9313): fmt (Q7V7H4; by sequence model)
- Prochlorococcus marinus (strain MIT 9515): fmt (A2BWG3; by sequence model)
- Prochlorococcus marinus (strain NATL1A): fmt (A2C296; by sequence model)
- Prochlorococcus marinus (strain NATL2A): fmt (Q46KX0; by sequence model)
- Prochlorococcus marinus (strain SARG / CCMP1375 / SS120): fmt (Q7VBU5; by sequence model)
- Prochlorococcus marinus subsp. pastoris (strain CCMP1986 / NIES-2087 / MED4): fmt (Q7TUA3; by sequence model)
- Prosthecochloris aestuarii (strain DSM 271 / SK 413): fmt (B4S9B8; by sequence model)
- Proteus mirabilis (strain HI4320): fmt (B4F1L6; by sequence model)
- Protochlamydia amoebophila (strain UWE25): fmt (Q6ME71; by sequence model)
- Pseudarthrobacter chlorophenolicus (strain ATCC 700700 / DSM 12829 / CIP 107037 / JCM 12360 / KCTC 9906 / NCIMB 13794 / A6) (Arthrobacter chlorophenolicus): fmt (B8HH63; by sequence model)
- Pseudoalteromonas atlantica (strain T6c / ATCC BAA-1087): fmt (Q15ZY3; by sequence model)
- Pseudoalteromonas translucida (strain TAC 125): fmt (Q3IDI3; by sequence model)
- Pseudomonas aeruginosa (strain ATCC 15692 / DSM 22644 / CIP 104116 / JCM 14847 / LMG 12228 / 1C / PRS 101 / PAO1): fmt (O85732; by sequence model)
- Pseudomonas aeruginosa (strain LESB58): fmt (B7V0Q3; by sequence model)
- Pseudomonas aeruginosa (strain UCBPP-PA14): fmt (Q02V63; by sequence model)
- Pseudomonas entomophila (strain DSM 28517 / CCUG 61470 / CECT 7985 / L48): fmt (Q1IH35; by sequence model)
- Pseudomonas fluorescens (strain ATCC BAA-477 / NRRL B-23932 / Pf-5): fmt (Q4KKR0; by sequence model)
- Pseudomonas fluorescens (strain Pf0-1): fmt (Q3KKE6; by sequence model)
- Pseudomonas fluorescens (strain SBW25): fmt (C3KE47; by sequence model)
- Pseudomonas paraeruginosa (strain DSM 24068 / PA7) (Pseudomonas aeruginosa (strain PA7)): fmt (A6UX80; by sequence model)
- Pseudomonas putida (strain ATCC 47054 / DSM 6125 / CFBP 8728 / NCIMB 11950 / KT2440): fmt (Q88RR2; by sequence model)
- Pseudomonas putida (strain ATCC 700007 / DSM 6899 / JCM 31910 / BCRC 17059 / LMG 24140 / F1): fmt (A5VWJ8; by sequence model)
- Pseudomonas putida (strain GB-1): fmt (B0KF29; by sequence model)
- Pseudomonas putida (strain W619): fmt (B1J432; by sequence model)
- Pseudomonas savastanoi pv. phaseolicola (strain 1448A / Race 6) (Pseudomonas syringae pv. phaseolicola (strain 1448A / Race 6)): fmt (Q48QI2; by sequence model)
- Pseudomonas syringae pv. syringae (strain B728a): fmt (Q500T0; by sequence model)
- Pseudomonas syringae pv. tomato (strain ATCC BAA-871 / DC3000): fmt (Q88B42; by sequence model)
- Pseudothermotoga lettingae (strain ATCC BAA-301 / DSM 14385 / NBRC 107922 / TMO) (Thermotoga lettingae): fmt (A8F525; by sequence model)
- Psychromonas ingrahamii (strain DSM 17664 / CCUG 51855 / 37): fmt (A1SR38; by sequence model)
- Ralstonia nicotianae (strain ATCC BAA-1114 / GMI1000) (Ralstonia solanacearum): fmt (Q8Y3A8; by sequence model)
- Ralstonia pickettii (strain 12J): fmt (B2U795; by sequence model)
- Rattus norvegicus (Rat): Mtfmt (Q5I0C5; physiological direction left-to-right; by similarity)
- Renibacterium salmoninarum (strain ATCC 33209 / DSM 20767 / JCM 11484 / NBRC 15589 / NCIMB 2235): fmt (A9WR74; by sequence model)
- Rhizobium etli (strain ATCC 51251 / DSM 11541 / JCM 21823 / NBRC 15573 / CFN 42): fmt (Q2KD50; by sequence model)
- Rhizobium etli (strain CIAT 652): fmt (B3PZF7; by sequence model)
- Rhizobium leguminosarum bv. trifolii (strain WSM2304): fmt (B5ZN20; by sequence model)
- Rhizobium meliloti (strain 1021) (Ensifer meliloti) (Sinorhizobium meliloti): fmt (Q92SH5; by sequence model)
- Rhizobium rhizogenes (strain K84 / ATCC BAA-868) (Agrobacterium radiobacter): fmt (B9J8C6; by sequence model)
- Rhizorhabdus wittichii (strain DSM 6014 / CCUG 31198 / JCM 15750 / NBRC 105917 / EY 4224 / RW1) (Sphingomonas wittichii): fmt (A5VDM0; by sequence model)
- Rhodococcus erythropolis (strain PR4 / NBRC 100887): fmt (C0ZZD9; by sequence model)
- Rhodococcus opacus (strain B4): fmt (C1B4K2; by sequence model)
- Rhodopirellula baltica (strain DSM 10527 / NCIMB 13988 / SH1): fmt (Q7UHZ6; by sequence model)
- Rhodopseudomonas palustris (strain ATCC BAA-98 / CGA009): fmt (Q6NC50; by sequence model)
- Rhodopseudomonas palustris (strain BisB18): fmt (Q21B59; by sequence model)
- Rhodopseudomonas palustris (strain BisB5): fmt (Q13F19; by sequence model)
- Rhodopseudomonas palustris (strain HaA2): fmt (Q2J2C5; by sequence model)
- Rhodopseudomonas palustris (strain TIE-1): fmt (B3QCH2; by sequence model)
- Rhodospirillum centenum (strain ATCC 51521 / SW): fmt (B6IPI1; by sequence model)
- Rickettsia africae (strain ESF-5): fmt (C3PMQ0; by sequence model)
- Rickettsia akari: fmt (O33509; by similarity)
- Rickettsia amblyommatis (Rickettsia amblyommii): fmt (O33508; by similarity)
- Rickettsia australis: fmt (O33510; by similarity)
- Rickettsia bellii (strain RML369-C): fmt (Q1RJ22; by sequence model)
- Rickettsia canadensis (strain McKiel): fmt (O33520; by sequence model)
- Rickettsia conorii (strain ATCC VR-613 / Malish 7): fmt (O33519; by sequence model)
- Rickettsia felis (strain ATCC VR-1525 / URRWXCal2) (Rickettsia azadi): fmt (O33523; by sequence model)
- Rickettsia massiliae (strain Mtu5): fmt (A8F0W5; by sequence model)
- Rickettsia montanensis: fmt (O33535; by similarity)
- Rickettsia parkeri: fmt (O33543; by similarity)
- Rickettsia peacockii (strain Rustic): fmt (C4K0Y8; by sequence model)
- Rickettsia prowazekii (strain Madrid E): fmt (P50932; by sequence model)
- Rickettsia rhipicephali: fmt (O33545; by similarity)
- Rickettsia rickettsii: fmt (O33544; by similarity)
- Rickettsia rickettsii (strain Iowa): fmt (B0BWL1; by sequence model)
- Rickettsia sibirica: fmt (O33575; by similarity)
- Rickettsia typhi (strain ATCC VR-144 / Wilmington): fmt (O33582; by sequence model)
- Roseiflexus castenholzii (strain DSM 13941 / HLO8): fmt (A7NNY4; by sequence model)
- Roseiflexus sp. (strain RS-1): fmt (A5V070; by sequence model)
- Roseobacter denitrificans (strain ATCC 33942 / OCh 114) (Erythrobacter sp. (strain OCh 114)) (Roseobacter denitrificans): fmt (Q16AL2; by sequence model)
- Rubrobacter xylanophilus (strain DSM 9941 / JCM 11954 / NBRC 16129 / PRD-1): fmt (Q1AVZ9; by sequence model)
- Ruegeria pomeroyi (strain ATCC 700808 / DSM 15171 / DSS-3) (Silicibacter pomeroyi): fmt (Q5LNI8; by sequence model)
- Ruegeria sp. (strain TM1040) (Silicibacter sp.): fmt (Q1GDF7; by sequence model)
- Ruminiclostridium cellulolyticum (strain ATCC 35319 / DSM 5812 / JCM 6584 / H10) (Clostridium cellulolyticum): fmt (B8I255; by sequence model)
- Saccharopolyspora erythraea (strain ATCC 11635 / DSM 40517 / JCM 4748 / NBRC 13426 / NCIMB 8594 / NRRL 2338): fmt (A4FBJ4; by sequence model)
- Salinispora arenicola (strain CNS-205): fmt (A8LY30; by sequence model)
- Salinispora tropica (strain ATCC BAA-916 / DSM 44818 / JCM 13857 / NBRC 105044 / CNB-440): fmt (A4X631; by sequence model)
- Salmonella agona (strain SL483): fmt (B5F7R4; by sequence model)
- Salmonella choleraesuis (strain SC-B67): fmt (Q57J63; by sequence model)
- Salmonella dublin (strain CT_02021853): fmt (B5FJI3; by sequence model)
- Salmonella enteritidis PT4 (strain P125109): fmt (B5R1E4; by sequence model)
- Salmonella gallinarum (strain 287/91 / NCTC 13346): fmt (B5RH48; by sequence model)
- Salmonella heidelberg (strain SL476): fmt (B4TJX8; by sequence model)
- Salmonella newport (strain SL254): fmt (B4SUQ9; by sequence model)
- Salmonella paratyphi A (strain AKU_12601): fmt (B5BGV4; by sequence model)
- Salmonella paratyphi A (strain ATCC 9150 / SARB42): fmt (Q5PIT7; by sequence model)
- Salmonella paratyphi B (strain ATCC BAA-1250 / SPB7): fmt (A9N8B2; by sequence model)
- Salmonella paratyphi C (strain RKS4594): fmt (C0PZV0; by sequence model)
- Salmonella schwarzengrund (strain CVM19633): fmt (B4TXB1; by sequence model)
- Salmonella typhi: fmt (Q8Z1X0; by sequence model)
- Salmonella typhimurium (strain LT2 / SGSC1412 / ATCC 700720): fmt (Q8ZLM6; by sequence model)
- Schizosaccharomyces pombe (strain 972 / ATCC 24843) (Fission yeast): fmt1 (Q9UTG6; by similarity)
- Serratia proteamaculans (strain 568): fmt (A8GKG6; by sequence model)
- Shewanella amazonensis (strain ATCC BAA-1098 / SB2B): fmt (A1S1J8; by sequence model)
- Shewanella baltica (strain OS155 / ATCC BAA-1091): fmt (A3CYK4; by sequence model)
- Shewanella baltica (strain OS185): fmt (A6WHB0; by sequence model)
- Shewanella baltica (strain OS195): fmt (A9KUA1; by sequence model)
- Shewanella baltica (strain OS223): fmt (B8E3S3; by sequence model)
- Shewanella denitrificans (strain OS217 / ATCC BAA-1090 / DSM 15013): fmt (Q12TA6; by sequence model)
- Shewanella frigidimarina (strain NCIMB 400): fmt (Q08A29; by sequence model)
- Shewanella halifaxensis (strain HAW-EB4): fmt (B0TLC9; by sequence model)
- Shewanella loihica (strain ATCC BAA-1088 / PV-4): fmt (A3QJF5; by sequence model)
- Shewanella oneidensis (strain ATCC 700550 / JCM 31522 / CIP 106686 / LMG 19005 / NCIMB 14063 / MR-1): fmt (Q8EKQ9; by sequence model)
- Shewanella pealeana (strain ATCC 700345 / ANG-SQ1): fmt (A8GYH2; by sequence model)
- Shewanella piezotolerans (strain WP3 / JCM 13877): fmt (B8CHB1; by sequence model)
- Shewanella putrefaciens (strain CN-32 / ATCC BAA-453): fmt (A4Y1C6; by sequence model)
- Shewanella sediminis (strain HAW-EB3): fmt (A8FP74; by sequence model)
- Shewanella sp. (strain ANA-3): fmt (A0KR60; by sequence model)
- Shewanella sp. (strain MR-4): fmt (Q0HPA7; by sequence model)
- Shewanella sp. (strain MR-7): fmt (Q0I0S3; by sequence model)
- Shewanella sp. (strain W3-18-1): fmt (A1RDX6; by sequence model)
- Shewanella woodyi (strain ATCC 51908 / MS32): fmt (B1KCW3; by sequence model)
- Shigella boydii serotype 18 (strain CDC 3083-94 / BS512): fmt (B2U2Q5; by sequence model)
- Shigella boydii serotype 4 (strain Sb227): fmt (Q31VY9; by sequence model)
- Shigella dysenteriae serotype 1 (strain Sd197): fmt (Q32B62; by sequence model)
- Shigella flexneri: fmt (Q83PZ0; by sequence model)
- Shigella flexneri serotype 5b (strain 8401): fmt (Q0T015; by sequence model)
- Shigella sonnei (strain Ss046): fmt (Q3YWX2; by sequence model)
- Shouchella clausii (strain KSM-K16) (Alkalihalobacillus clausii): fmt (Q5WFK7; by sequence model)
- Sinorhizobium fredii (strain NBRC 101917 / NGR234): fmt (C3MF25; by sequence model)
- Sinorhizobium medicae (strain WSM419) (Ensifer medicae): fmt (A6U5I5; by sequence model)
- Sodalis glossinidius (strain morsitans): fmt (Q2NQQ3; by sequence model)
- Solibacter usitatus (strain Ellin6076): fmt (Q023V5; by sequence model)
- Sorangium cellulosum (strain So ce56) (Polyangium cellulosum (strain So ce56)): fmt (A9FL08; by sequence model)
- Sphingopyxis alaskensis (strain DSM 13593 / LMG 18877 / RB2256) (Sphingomonas alaskensis): fmt (Q1GWK0; by sequence model)
- Staphylococcus aureus (strain COL): fmt (Q5HGL6; by sequence model)
- Staphylococcus aureus (strain JH1): fmt (A6U135; by sequence model)
- Staphylococcus aureus (strain JH9): fmt (A5ISA1; by sequence model)
- Staphylococcus aureus (strain MRSA252): fmt (Q6GHL9; by sequence model)
- Staphylococcus aureus (strain MSSA476): fmt (Q6G9Z7; by sequence model)
- Staphylococcus aureus (strain MW2): fmt (Q8NX18; by sequence model)
- Staphylococcus aureus (strain Mu3 / ATCC 700698): fmt (A7X1H4; by sequence model)
- Staphylococcus aureus (strain Mu50 / ATCC 700699): fmt (P64136; by sequence model)
- Staphylococcus aureus (strain N315): fmt (P99127; by sequence model)
- Staphylococcus aureus (strain NCTC 8325 / PS 47): fmt (Q2FZ68; by sequence model)
- Staphylococcus aureus (strain Newman): fmt (A6QGB6; by sequence model)
- Staphylococcus aureus (strain USA300 / TCH1516): fmt (A8Z3Q2; by sequence model)
- Staphylococcus aureus (strain USA300): fmt (Q2FHM2; by sequence model)
- Staphylococcus aureus (strain bovine RF122 / ET3-1): fmt (Q2YXK0; by sequence model)
- Staphylococcus carnosus (strain TM300): fmt (B9DPM5; by sequence model)
- Staphylococcus epidermidis (strain ATCC 12228 / FDA PCI 1200): fmt (Q8CSW1; by sequence model)
- Staphylococcus epidermidis (strain ATCC 35984 / DSM 28319 / BCRC 17069 / CCUG 31568 / BM 3577 / RP62A): fmt (Q5HPX5; by sequence model)
- Stenotrophomonas maltophilia (strain K279a): fmt (B2FIR3; by sequence model)
- Stenotrophomonas maltophilia (strain R551-3): fmt (B4SKH6; by sequence model)
- Streptococcus agalactiae serotype III (strain NEM316): fmt (P64137; by sequence model)
- Streptococcus agalactiae serotype Ia (strain ATCC 27591 / A909 / CDC SS700): fmt (Q3K365; by sequence model)
- Streptococcus agalactiae serotype V (strain ATCC BAA-611 / 2603 V/R): fmt (P64138; by sequence model)
- Streptococcus equi subsp. equi (strain 4047): fmt (C0M780; by sequence model)
- Streptococcus equi subsp. zooepidemicus (strain H70): fmt (C0MH30; by sequence model)
- Streptococcus gordonii (strain Challis / ATCC 35105 / BCRC 15272 / CH1 / DL1 / V288): fmt (A8AVV3; by sequence model)
- Streptococcus mutans serotype c (strain ATCC 700610 / UA159): fmt (Q8DVK4; by sequence model)
- Streptococcus pneumoniae (strain 70585): fmt (C1C8X2; by sequence model)
- Streptococcus pneumoniae (strain ATCC 700669 / Spain 23F-1): fmt (B8ZMJ8; by sequence model)
- Streptococcus pneumoniae (strain ATCC BAA-255 / R6): fmt (Q8DNR7; by sequence model)
- Streptococcus pneumoniae (strain CGSP14): fmt (B2IS85; by sequence model)
- Streptococcus pneumoniae (strain Hungary19A-6): fmt (B1I7J8; by sequence model)
- Streptococcus pneumoniae (strain JJA): fmt (C1CFV7; by sequence model)
- Streptococcus pneumoniae (strain P1031): fmt (C1CM71; by sequence model)
- Streptococcus pneumoniae (strain Taiwan19F-14): fmt (C1CSZ4; by sequence model)
- Streptococcus pneumoniae serotype 19F (strain G54): fmt (B5E782; by sequence model)
- Streptococcus pneumoniae serotype 2 (strain D39 / NCTC 7466): fmt (Q04J40; by sequence model)
- Streptococcus pneumoniae serotype 4 (strain ATCC BAA-334 / TIGR4): fmt (Q97PA6; by sequence model)
- Streptococcus pyogenes serotype M1: fmt (Q99YM7; by sequence model)
- Streptococcus pyogenes serotype M12 (strain MGAS2096): fmt (Q1JAJ7; by sequence model)
- Streptococcus pyogenes serotype M12 (strain MGAS9429): fmt (Q1JKP9; by sequence model)
- Streptococcus pyogenes serotype M18 (strain MGAS8232): fmt (Q8P003; by sequence model)
- Streptococcus pyogenes serotype M2 (strain MGAS10270): fmt (Q1JFP0; by sequence model)
- Streptococcus pyogenes serotype M28 (strain MGAS6180): fmt (Q48S21; by sequence model)
- Streptococcus pyogenes serotype M3 (strain ATCC BAA-595 / MGAS315): fmt (P0DB04; by sequence model)
- Streptococcus pyogenes serotype M3 (strain SSI-1): fmt (P0DB05; by sequence model)
- Streptococcus pyogenes serotype M4 (strain MGAS10750): fmt (Q1J5I9; by sequence model)
- Streptococcus pyogenes serotype M49 (strain NZ131): fmt (B5XMI3; by sequence model)
- Streptococcus pyogenes serotype M5 (strain Manfredo): fmt (A2RD70; by sequence model)
- Streptococcus pyogenes serotype M6 (strain ATCC BAA-946 / MGAS10394): fmt (Q5XAP4; by sequence model)
- Streptococcus sanguinis (strain SK36): fmt (A3CPX4; by sequence model)
- Streptococcus suis (strain 05ZYH33): fmt (A4VTF3; by sequence model)
- Streptococcus suis (strain 98HAH33): fmt (A4VZN1; by sequence model)
- Streptococcus thermophilus (strain ATCC BAA-250 / LMG 18311): fmt (Q5M3I7; by sequence model)
- Streptococcus thermophilus (strain CNRZ 1066): fmt (Q5LYX4; by sequence model)
- Streptococcus uberis (strain ATCC BAA-854 / 0140J): fmt (B9DV45; by sequence model)
- Streptomyces avermitilis (strain ATCC 31267 / DSM 46492 / JCM 5070 / NBRC 14893 / NCIMB 12804 / NRRL 8165 / MA-4680): fmt (Q827P7; by sequence model)
- Streptomyces coelicolor (strain ATCC BAA-471 / A3(2) / M145): fmt (Q9L0Y6; by sequence model)
- Streptomyces griseus subsp. griseus (strain JCM 4626 / CBS 651.72 / NBRC 13350 / KCC S-0626 / ISP 5235): fmt (B1W473; by sequence model)
- Stutzerimonas stutzeri (strain A1501) (Pseudomonas stutzeri): fmt (A4VFH7; by sequence model)
- Sulfurihydrogenibium sp. (strain YO3AOP1): fmt (B2V969; by sequence model)
- Sulfurimonas denitrificans (strain ATCC 33889 / DSM 1251) (Thiomicrospira denitrificans (strain ATCC 33889 / DSM 1251)): fmt (Q30QP2; by sequence model)
- Sulfurovum sp. (strain NBC37-1): fmt (A6QB68; by sequence model)
- Symbiobacterium thermophilum (strain DSM 24528 / JCM 14929 / IAM 14863 / T): fmt (Q67PR4; by sequence model)
- Synechococcus elongatus (strain ATCC 33912 / PCC 7942 / FACHB-805) (Anacystis nidulans R2): fmt (Q31LC9; by sequence model)
- Synechococcus sp. (strain ATCC 27144 / PCC 6301 / SAUG 1402/1) (Anacystis nidulans): fmt (Q5N0J8; by sequence model)
- Synechococcus sp. (strain CC9311): fmt (Q0IAL3; by sequence model)
- Synechococcus sp. (strain CC9605): fmt (Q3AK21; by sequence model)
- Synechococcus sp. (strain CC9902): fmt (Q3AXQ4; by sequence model)
- Synechococcus sp. (strain JA-2-3B'a(2-13)) (Cyanobacteria bacterium Yellowstone B-Prime): fmt (Q2JK54; by sequence model)
- Synechococcus sp. (strain JA-3-3Ab) (Cyanobacteria bacterium Yellowstone A-Prime): fmt (Q2JTY2; by sequence model)
- Synechococcus sp. (strain RCC307): fmt (A5GU17; by sequence model)
- Synechococcus sp. (strain WH7803): fmt (A5GKR0; by sequence model)
- Synechocystis sp. (strain ATCC 27184 / PCC 6803 / Kazusa): fmt (Q55163; by sequence model)
- Syntrophomonas wolfei subsp. wolfei (strain DSM 2245B / Goettingen): fmt (Q0AXL4; by sequence model)
- Syntrophus aciditrophicus (strain SB): fmt (Q2LRX4; by sequence model)
- Thermobifida fusca (strain YX): fmt (Q47R04; by sequence model)
- Thermodesulfovibrio yellowstonii (strain ATCC 51303 / DSM 11347 / YP87): fmt (B5YIL6; by sequence model)
- Thermosipho africanus (strain TCF52B): fmt (B7IFU7; by sequence model)
- Thermosipho melanesiensis (strain DSM 12029 / CIP 104789 / BI429): fmt (A6LJK9; by sequence model)
- Thermosynechococcus vestitus (strain NIES-2133 / IAM M-273 / BP-1): fmt (Q8DHS1; by sequence model)
- Thermotoga maritima (strain ATCC 43589 / DSM 3109 / JCM 10099 / NBRC 100826 / MSB8): fmt (Q9WYZ8; by sequence model)
- Thermotoga neapolitana (strain ATCC 49049 / DSM 4359 / NBRC 107923 / NS-E): fmt (B9KBC2; by sequence model)
- Thermotoga petrophila (strain ATCC BAA-488 / DSM 13995 / JCM 10881 / RKU-1): fmt (A5IJP6; by sequence model)
- Thermotoga sp. (strain RQ2): fmt (B1L8W7; by sequence model)
- Thermus thermophilus: fmt (P43523; by sequence model)
- Thermus thermophilus (strain ATCC 27634 / DSM 579 / HB8): fmt (Q5SLH3; by sequence model)
- Thermus thermophilus (strain ATCC BAA-163 / DSM 7039 / HB27): fmt (Q72H32; by sequence model)
- Thiobacillus denitrificans (strain ATCC 25259 / T1): fmt (Q3SMS3; by sequence model)
- Tolumonas auensis (strain DSM 9187 / NBRC 110442 / TA 4): fmt (C4L7Y3; by sequence model)
- Treponema denticola (strain ATCC 35405 / DSM 14222 / CIP 103919 / JCM 8153 / KCTC 15104): fmt (Q73M65; by sequence model)
- Treponema pallidum (strain DSM 117211 / Nichols): fmt (O83737; by sequence model)
- Treponema pallidum subsp. pallidum (strain SS14): fmt (B2S3Z5; by sequence model)
- Trichlorobacter lovleyi (strain ATCC BAA-1151 / DSM 17278 / SZ) (Geobacter lovleyi): fmt (B3EAP0; by sequence model)
- Trichodesmium erythraeum (strain IMS101): fmt (Q114P5; by sequence model)
- Trichormus variabilis (strain ATCC 29413 / PCC 7937) (Anabaena variabilis): fmt (Q3M7E8; by sequence model)
- Ureaplasma parvum serovar 3 (strain ATCC 27815 / 27 / NCTC 11736): fmt (B1AJA4; by sequence model)
- Ureaplasma parvum serovar 3 (strain ATCC 700970): fmt (Q9PQ27; by sequence model)
- Ureaplasma urealyticum serovar 10 (strain ATCC 33699 / Western): fmt (B5ZBV9; by sequence model)
- Variovorax paradoxus (strain S110): fmt (C5CQE1; by sequence model)
- Verminephrobacter eiseniae (strain EF01-2): fmt (A1WQ79; by sequence model)
- Vibrio alginolyticus: fmt (O87726; by similarity)
- Vibrio atlanticus (strain LGP32) (Vibrio splendidus (strain Mel32)): fmt (B7VMX2; by sequence model)
- Vibrio campbellii (strain ATCC BAA-1116): fmt (A7N122; by sequence model)
- Vibrio cholerae serotype O1 (strain ATCC 39315 / El Tor Inaba N16961): fmt (Q9KVU4; by sequence model)
- Vibrio cholerae serotype O1 (strain ATCC 39541 / Classical Ogawa 395 / O395): fmt (A5F4B4; by sequence model)
- Vibrio cholerae serotype O1 (strain M66-2): fmt (C3LPB8; by sequence model)
- Vibrio parahaemolyticus serotype O3:K6 (strain RIMD 2210633): fmt (Q87KD4; by sequence model)
- Vibrio vulnificus (strain CMCP6): fmt (Q8DDE4; by sequence model)
- Vibrio vulnificus (strain YJ016): fmt (Q7MGK5; by sequence model)
- Wigglesworthia glossinidia brevipalpis: fmt (Q8D259; by sequence model)
- Wolbachia pipientis subsp. Culex pipiens (strain wPip): fmt (B3CLK1; by sequence model)
- Wolbachia pipientis wMel: fmt (Q73GR6; by sequence model)
- Wolbachia sp. subsp. Drosophila simulans (strain wRi): fmt (C0R3S7; by sequence model)
- Wolinella succinogenes (strain ATCC 29543 / DSM 1740 / CCUG 13145 / JCM 31913 / LMG 7466 / NCTC 11488 / FDC 602W) (Vibrio succinogenes): fmt (Q7MA26; by sequence model)
- Xanthomonas campestris pv. campestris (strain 8004): fmt (Q4UQ15; by sequence model)
- Xanthomonas campestris pv. campestris (strain ATCC 33913 / DSM 3586 / NCPPB 528 / LMG 568 / P 25): fmt (Q8P4G0; by sequence model)
- Xanthomonas citri pv. citri (strain 306): fmt (Q8PG21; by sequence model)
- Xanthomonas euvesicatoria pv. vesicatoria (strain 85-10) (Xanthomonas campestris pv. vesicatoria): fmt (Q3BNK7; by sequence model)
- Xanthomonas oryzae pv. oryzae (strain KACC10331 / KXO85): fmt (Q5H5D0; by sequence model)
- Xanthomonas oryzae pv. oryzae (strain MAFF 311018): fmt (Q2P825; by sequence model)
- Xanthomonas oryzae pv. oryzae (strain PXO99A): fmt (B2SL54; by sequence model)
- Xylella fastidiosa (strain 9a5c): fmt (Q9PEV1; by sequence model)
- Xylella fastidiosa (strain M12): fmt (B0U4M3; by sequence model)
- Xylella fastidiosa (strain M23): fmt (B2I8S3; by sequence model)
- Xylella fastidiosa (strain Temecula1 / ATCC 700964): fmt (Q87AR0; by sequence model)
- Yersinia enterocolitica serotype O:8 / biotype 1B (strain NCTC 13174 / 8081): fmt (A1JRZ2; by sequence model)
- Yersinia pestis: fmt (Q8ZJ80; by sequence model)
- Yersinia pestis (strain Pestoides F): fmt (A4TH22; by sequence model)
- Yersinia pestis bv. Antiqua (strain Angola): fmt (A9R926; by sequence model)
- Yersinia pestis bv. Antiqua (strain Antiqua): fmt (Q1C2X8; by sequence model)
- Yersinia pestis bv. Antiqua (strain Nepal516): fmt (Q1CCX5; by sequence model)
- Yersinia pseudotuberculosis serotype I (strain IP32953): fmt (Q664V3; by sequence model)
- Yersinia pseudotuberculosis serotype IB (strain PB1/+): fmt (B2K505; by sequence model)
- Yersinia pseudotuberculosis serotype O:1b (strain IP 31758): fmt (A7FNK3; by sequence model)
- Yersinia pseudotuberculosis serotype O:3 (strain YPIII): fmt (B1JJH7; by sequence model)
- Zymomonas mobilis subsp. mobilis (strain ATCC 31821 / ZM4 / CP4): fmt (Q5NPC5; by sequence model)

Literature: PMID:9843487, PMID:25288793, PMID:5337045, PMID:12549912, PMID:9614118, PMID:6989606

Enzyme classification: EC 2.1.2.9, methionyl-tRNA formyltransferase
Gene Ontology function: GO:0004479 methionyl-tRNA formyltransferase activity
Cross-references: EcoCyc METHIONYL-TRNA-FORMYLTRANSFERASE-RXN; MetaCyc METHIONYL-TRNA-FORMYLTRANSFERASE-RXN; KEGG R03940
Rhea entry RHEA:24380. (part 2 of 2)
